# Slc1a1 (solute carrier family 1 member 1)

Organism: Rattus norvegicus
Source: PhosphoSitePlus regulatory sites

Modified sites with a known effect (2):
- T5 phosphorylation: ___MGKPtSSGCDWR | function: activity, inhibited | PMID 19922365
- S465 phosphorylation: TGIVEKLsKKELEQV | function: activity, induced; intracellular localization | PMID 17062570; 19922365

Protein type: Membrane protein, integral; Membrane protein, multi-pass; Transporter; Transporter, SLC family
UniProt: P51907
